Caption: (A) Notch receptors have an extracellular domain composed of reiterated Epidermal Growth Factor (EGF)-like repeats and a conserved negative regulatory region (NRR) consisting of Lin12/Notch repeats (LNRs) and a heterodimerization (HD) domain. The intracellular portion of Notch contains repeated ankyrin (ANK) repeats, nuclear localization signals (NLS) and a PEST domain that controls receptor half life. Vertebrate Notch undergoes S1 cleavage within the secretory pathway to generate the heterodimeric receptor that is found on the cell surface. (B) Notch is activated by binding to ligands of the Delta/Serrate/Lag-2 (DSL) family. The ligands are ubiquitinated (green circle) and internalized into signal sending cells before and/or after receptor activation. Activated Notch undergoes sequential cleavage, initially at the S2 site by members of the ADAM family of metalloproteases (blue ball), and then at the S3 and S4 sites by γ-secretase (orange circle). S2 cleavage occurs at the cell surface and releases the Notch extracellular domain (NECD) from the heterodimer. γ-secretase mediated cleavages take place on the plasma membrane and/or in endosomes. These cleavages release the Notch intracellular domain (NICD), which translocates to the nucleus where it interacts with members of the CBF1/Su(H)/Lag-1 (CSL) family of transcription factors, and recruits co-activators (CoA) to activate transcription of Notch target genes. NICD signaling is terminated by lysosomal degradation.
Paper: The cell giveth and the cell taketh away: an overview of Notch pathway activation by endocytic trafficking of ligands and receptors. Emily B. Pratt, et al. Acta Histochem. ;113(3):248-255. PMC2939183, F1
Pathway figure: The cell giveth and the cell taketh away: an overview of Notch pathway activation by endocytic trafficking of ligands and receptors
